Relations of Homo sapiens PLEKHA2 in Comparative Toxicogenomics Database, through Pathway Commons
This database curates links between chemicals and genes. Its gene-to-gene pairs are inferred by rule, often only because both genes are linked to the same chemical, so the cited papers may not show a direct effect.

PLEKHA2 has its expression controlled by NOG [PMID 27188386].
PLEKHA2 is affected by (-)-demecolcine [PMID 23649840]; 17beta-estradiol [PMID 23019147]; 2-palmitoylglycerol [PMID 37199045]; 4,4'-sulfonyldiphenol [PMID 27685785, 30951980]; 5-aza-2'-deoxycytidine [PMID 23300844]; FR900359 [PMID 37730182]; Lactic Acid [PMID 30851411]; Licochalcone B [PMID 33647349]; N(alpha)-methyl-L-tryptophan [PMID 31054353]; S-(1,2-dichlorovinyl)-L-cysteine [PMID 35811015]; Vincristine [PMID 23649840]; all-trans-retinoic acid [PMID 33167477]; aristolochic acid A [PMID 33212167]; belinostat [PMID 27188386]; benzo[a]pyrene [PMID 19770486, 20064835, 27901495, 30157460, 32717239]; benzo[a]pyrene diol epoxide I [PMID 19150397, 20018196, 20382639]; butan-1-ol [PMID 29432896]; cadmium atom [PMID 35301059]; caffeine [PMID 35688186]; calcitriol [PMID 16002434]; cisplatin [PMID 23300844]; cyclosporin A [PMID 20106945, 21632981, 25562108]; dioxygen [PMID 26516004]; dorsomorphin [PMID 27188386]; doxorubicin [PMID 29803840].
PLEKHA2 is affected by entinostat [PMID 26272509, 27188386]; ethanol [PMID 23378141, 29432896]; folic acid [PMID 23378141]; formaldehyde [PMID 23649840]; ivermectin [PMID 32959892]; lipopolysaccharide [PMID 35811015]; melphalan [PMID 22363485]; mercury dibromide [PMID 26272509, 27188386]; methyl methanesulfonate [PMID 23649840]; niclosamide [PMID 36318118]; panobinostat [PMID 27188386]; phenylmercury acetate [PMID 26272509, 27188386]; potassium chromate [PMID 22714537]; potassium dichromate [PMID 23718831]; quercetin [PMID 21632981]; sunitinib [PMID 31533062]; thimerosal [PMID 27188386]; torcetrapib [PMID 23228038]; trichostatin A [PMID 24935251]; urethane [PMID 28818685]; valproic acid [PMID 23179753, 24383497, 24935251, 26272509, 27188386]; vorinostat [PMID 27188386].